MNXR185036: reaction in the MetaNetX namespace

Reaction: CO2 (MNXM13) + ACP (MNXM740696) + VL-Diunsaturated-3-Oxo-Acyl-ACPs (MNXM744179) = Acyl-[acyl-carrier protein] (MNXM729096) + Malonyl-acyl-carrierprotein- (MNXM731940)
Not balanced or not checked.
Compounds:
- CO2 (MNXM13; chebi:16526), CO2, charge 0, SMILES O=C=O
- ACP (MNXM740696; seedM:cpd11493)
- VL-Diunsaturated-3-Oxo-Acyl-ACPs (MNXM744179; seedM:cpd36173), C17H27N3O10PS*3, charge 0, SMILES [*][NH2+][C@@H](COP(=O)([O-])OCC(C)(C)[C@@H](O)C(=O)NCCC(=O)NCCSC(=O)CC([*])=O)C([*])=O
- Acyl-[acyl-carrier protein] (MNXM729096; seedM:cpd11628)
- Malonyl-acyl-carrierprotein- (MNXM731940; seedM:cpd11492)

The same reaction in each source database:
- ModelSEED rxn43239: H+ + Malonyl-acyl-carrierprotein- + Acyl-[acyl-carrier protein] = CO2 + ACP + VL-Diunsaturated-3-Oxo-Acyl-ACPs
